Reaction: GDP [side 1] + GTP [side 2] = GDP [side 2] + GTP [side 1]
Mass and charge balanced. Transport between compartments.
Compounds:
- GDP (MNXM1103285; chebi:58189), C10H12N5O11P2, charge -3, SMILES NC1=NC2=C(N=CN2[C@@H]2O[C@H](COP(=O)([O-])OP(=O)([O-])[O-])[C@@H](O)[C@H]2O)C(=O)N1
- GTP (MNXM1103553; chebi:37565), C10H12N5O14P3, charge -4, SMILES NC1=NC2=C(N=CN2[C@@H]2O[C@H](COP(=O)([O-])OP(=O)([O-])OP(=O)([O-])[O-])[C@@H](O)[C@H]2O)C(=O)N1

The same reaction in each source database:
- BiGG: GDP C10H12N5O11P2 [cytosol] + GTP C10H12N5O14P3 [mitochondrion] = GTP C10H12N5O14P3 [cytosol] + GDP C10H12N5O11P2 [mitochondrion]
- VMH: GTP [cytosol] + GDP [mitochondrion] => GDP [cytosol] + GTP [mitochondrion]

Names: Mitochondrial Carrier (MC)
EC numbers: 2.A.29.21.1
Source identifiers: BiGG r0801, VMH r0801
MetaNetX MNXR105390
